Reaction: dCMP + ATP = ADP + dCDP
Mass and charge balanced.

The same reaction in each source database:
- BiGG: ADP C10H12N5O10P2 + DCDP C9H12N3O10P2 = ATP C10H12N5O13P3 + DCMP C9H12N3O7P
- KEGG: ATP + dCMP <=> ADP + dCDP
- MetaCyc: ATP + dCMP => ADP + dCDP
- Rhea: dCMP + ATP = dCDP + ADP
- SABIO-RK: ATP + dCMP = ADP + dCDP
- ModelSEED: ATP + H+ + dCMP = ADP + dCDP
- VMH: ATP + dCMP => ADP + dCDP
- VMH: ATP + dCMP => dCDP + ADP

Names: Cytidylate kinase (dCMP); Cytidylate kinase (dCMP),mitochondrial; Cytidylate kinase (dCMP),nuclear; ATP:dCMP phosphotransferase; (d)CMP kinase; ATP:(d)CMP phosphotransferase; Cytidylate kinase; Deoxycytidylate kinase; R01665; cytidine monophosphate kinase; cytidylate kinase (dCMP); dCMP kinase; dcmp kinase; deoxycytidine monophosphokinase; deoxycytidylate kinase; prokaryotic cytidylate kinase; RXN-7913.d; (deoxy)nucleoside-phosphate kinase; UMP/CMP kinase
EC numbers: 2.7.4.13 ((deoxy)nucleoside-phosphate kinase); 2.7.4.14 (UMP/CMP kinase); 2.7.4.25 ((d)CMP kinase)
Source identifiers: BiGG CYTK2, BiGG CYTK2m, BiGG CYTK2n, KEGG R01665, MetaCyc RXN-7913, Rhea 25094, SABIO-RK 84, ModelSEED rxn01219, ModelSEED rxn28376, VMH CYTK2, VMH CYTK2n
MetaNetX MNXR97053
